Src Family Kinases Facilitate the Crosstalk between CGRP and Cytokines in Sensitizing Trigeminal Ganglion via Transmitting CGRP Receptor/PKA Pathway
Src Family Kinases Facilitate the Crosstalk between CGRP and Cytokines in Sensitizing Trigeminal Ganglion via Transmitting CGRP Receptor/PKA Pathway. Lingdi Nie, et al. Cells. 2022 Nov;11(21):3498. PMC9655983, F9

Model of SFKs activity facilitating the crosstalk between CGRP and cytokines by transmitting CGRP receptor signaling to potentiate TG sensitization. SFKs are activated in response to ROS to induce CGRP release in small to medium neurons; released CGRP binds to CGRP receptor (dotted line with arrow) to activate SFKs in large neurons and satellite glial cells, which causes IL-1β, CCL2, CXCL1 release and IL-1β, CCL2 gene expression, thus leading to TG sensitization.

Candidate Homo sapiens genes, from OCR of the figure and alias matching: IL1B, CCL2, CXCL1, TG
